Regulated entity: PDCL
Type: protein
Organism: Homo sapiens
Identifier: Q13371
Protein name: Phosducin-like protein

Curated causal relations that act on it:
CSNK2A1 (Casein kinase II subunit alpha) up-regulates PDCL by phosphorylation at Ser19 (KLQYYYSsSEDEDSD), Ser20 (LQYYYSSsEDEDSDH), Ser18 (EKLQYYYsSSEDEDS).
  Evidence (PMID 16717095; Homo sapiens): Phosducin-like protein (phlp) is a widely expressed binding partner of the g protein betagamma subunit complex (gbetagamma) that has been recently shown to catalyze the formation of the gbetagamma dimer from its nascent polypeptides. Phosphorylation of phlp at one or more of three consecutive serines (ser-18, ser-19, and ser-20) is necessary for gbetagamma dimer formation and is believed to be mediated by the protein kinase ck2.

GRK2 (G protein-coupled receptor kinase 2) down-regulates the activity of PDCL by phosphorylation.
  Evidence (PMID 10884381; Homo sapiens): The phosphorylation of purified phosducin and PhLP by recombinant GRK2 proceeds rapidly and stoichiometrically (0.82 +/- 0.1 and 0.83 +/- 0.09 mol of P (i)/mol of protein, respectively).

CSNK2A1 (Casein kinase II subunit alpha) acts, with unknown effect, on PDCL by phosphorylation at Ser25 (SSSEDEDsDHEDKDR).
  Evidence (PMID 16717095; Homo sapiens): Together, these data make a strong case for ck2 phosphorylation events within the serines 18-20 and 25 sites in vivo. hey also show that phosphorylation of ser-25 and ser-296 plays no additional role in g__ expression.